nickel acetate
Rattus norvegicus, Comparative Toxicogenomics Database, MeSH C119536

Nickel acetate results in decreased expression of protein:
- Bcl2 (PMID 11306741)
